Relations of Homo sapiens KCNV1 in HumanCyc, through Pathway Commons
Pathway Commons derived these pairs by rule from the database's reactions. Any PMIDs belong to those reactions, and may not test the pair.

KCNV1 catalyses a step that follows the step catalysed by SLC24A1.
KCNV1 catalyses a step that precedes the step catalysed by SLC24A1.
KCNV1 controls transport of the chemical potassium(1+) [PMID 9023774, 9230439, 9452476, 9831708, 10025409, 10219239 and 51 more].